Phenylephrine (part 4 of 7)
Rattus norvegicus, Comparative Toxicogenomics Database, MeSH D010656

- Phenylephrine results in increased phosphorylation of and results in increased activity of PRKCE protein (PMID 16809552)
- Phenylephrine results in increased phosphorylation of and results in increased activity of PRKCZ protein (PMID 16809552)
- PRKCZ protein affects the reaction [Phenylephrine results in increased phosphorylation of and affects the localization of STAT3 protein] (PMID 27094369)
- [Phenylephrine co-treated with Copper] results in increased activity of PRKG1 protein (PMID 26168186)
- Phenylephrine inhibits the reaction [Cyclosporine results in increased expression of PRKG1 mRNA] (PMID 16378109)
- Phenylephrine inhibits the reaction [Cyclosporine results in increased expression of PRKG1 protein] (PMID 16378109)
- VIM mutant form inhibits the reaction [[Copper co-treated with Phenylephrine] results in increased activity of PRKG1 protein] (PMID 26168186)
- VIM mutant form inhibits the reaction [Phenylephrine results in increased activity of PRKG1 protein] (PMID 26168186)
- Losartan inhibits the reaction [Phenylephrine results in increased expression of PTGS2 mRNA] (PMID 17244722)
- Losartan inhibits the reaction [Phenylephrine results in increased expression of PTGS2 protein] (PMID 17244722)
- PTHLH protein affects the reaction [Phenylephrine results in increased expression of TIMP1 mRNA] (PMID 19910689)
- PTHLH protein affects the reaction [Phenylephrine results in increased expression of TIMP1 protein] (PMID 19910689)
- Glucose inhibits the reaction [[Phenylephrine co-treated with Calcium] results in increased activity of PYGL protein] (PMID 747652)
- [Phenylephrine co-treated with Calcium] results in increased activity of PYGL protein (PMID 747652)
- Docosahexaenoic Acids inhibits the reaction [Phenylephrine results in increased phosphorylation of RAF1 protein] (PMID 15258898)
- [Phenylephrine co-treated with Isoproterenol] results in increased expression of RAMP2 mRNA (PMID 17250927)
- 4-(4-fluorophenyl)-2-(4-hydroxyphenyl)-5-(4-pyridyl)imidazole inhibits the reaction [Phenylephrine affects the localization of and affects the expression of RANBP1 protein] (PMID 25341891)
- leptomycin B inhibits the reaction [Phenylephrine affects the localization of and affects the expression of RANBP1 protein] (PMID 25341891)
- Phenylephrine affects the localization of and affects the expression of RANBP1 protein (PMID 25341891)
- trichostatin A inhibits the reaction [Phenylephrine affects the localization of and affects the expression of RANBP1 protein] (PMID 25341891)
- RASSF1 protein results in decreased susceptibility to Phenylephrine (PMID 19652091)
- Phenylephrine results in increased phosphorylation of and results in increased expression of RBCK1 protein (PMID 17121852)
- RBCK1 protein affects the susceptibility to Phenylephrine (PMID 17121852)
- 2-(4-(2-carboxyethyl)phenethylamino)-5'-N-ethylcarboxamidoadenosine inhibits the reaction [Phenylephrine results in increased expression of RGS2 mRNA] (PMID 15452191)
- 2-Chloroadenosine inhibits the reaction [Phenylephrine results in increased expression of RGS2 mRNA] (PMID 15452191)
- N(6)-(3-iodobenzyl)-5'-N-methylcarboxamidoadenosine inhibits the reaction [Phenylephrine results in increased expression of RGS2 mRNA] (PMID 15452191)
- N(6)-cyclopentyladenosine inhibits the reaction [Phenylephrine results in increased expression of RGS2 mRNA] (PMID 15452191)
- RGS2 protein inhibits the reaction [Phenylephrine results in increased expression of SLC9A1 mRNA] (PMID 16517124)
- geranylgeraniol inhibits the reaction [Simvastatin inhibits the reaction [Phenylephrine results in increased activity of RHOA protein]] (PMID 24449418)
- monomethylarsonous acid promotes the reaction [Phenylephrine results in increased activity of RHOA protein] (PMID 21708234)
- polydatin inhibits the reaction [Phenylephrine results in increased activity of RHOA protein] (PMID 25449040)
- Simvastatin inhibits the reaction [Phenylephrine results in increased activity of RHOA protein] (PMID 24449418)
- 2-(2-amino-3-methoxyphenyl)-4H-1-benzopyran-4-one inhibits the reaction [Phenylephrine results in increased phosphorylation of and results in increased activity of RPS6KA5 protein] (PMID 15522277)
- Phenylephrine results in increased phosphorylation of and results in increased activity of RPS6KA5 protein (PMID 15522277)
- SB 203580 inhibits the reaction [Phenylephrine results in increased phosphorylation of and results in increased activity of RPS6KA5 protein] (PMID 15522277)
- 2-(2-chloro-4-iodophenylamino)-N-cyclopropylmethoxy-3,4-difluorobenzamide inhibits the reaction [Phenylephrine results in increased activity of RPS6KB1 protein] (PMID 12411397)
- 2-(4-morpholinyl)-8-phenyl-4H-1-benzopyran-4-one inhibits the reaction [Phenylephrine results in increased activity of RPS6KB1 protein] (PMID 12411397)
- bisindolylmaleimide I inhibits the reaction [Phenylephrine results in increased activity of RPS6KB1 protein] (PMID 12720544)
- Phenylephrine results in increased phosphorylation of and results in increased activity of RPS6KB1 protein (PMID 18562309)
- Prazosin inhibits the reaction [Phenylephrine results in increased activity of RPS6KB1 protein] (PMID 12720544)
- Resveratrol inhibits the reaction [Phenylephrine results in increased phosphorylation of and results in increased activity of RPS6KB1 protein] (PMID 18562309)
- rottlerin inhibits the reaction [Phenylephrine results in increased activity of RPS6KB1 protein] (PMID 12720544)
- SGK1 protein promotes the reaction [Phenylephrine results in increased phosphorylation of RPS6KB1 protein] (PMID 15795328)
- Sirolimus inhibits the reaction [Phenylephrine results in increased activity of RPS6KB1 protein] (PMID 12411397)
- U 0126 inhibits the reaction [Phenylephrine results in increased activity of RPS6KB1 protein] (PMID 12411397)
- bisindolylmaleimide I inhibits the reaction [Phenylephrine results in increased activity of RPS6KB2 protein] (PMID 12720544)
- Prazosin inhibits the reaction [Phenylephrine results in increased activity of RPS6KB2 protein] (PMID 12720544)
- rottlerin inhibits the reaction [Phenylephrine results in increased activity of RPS6KB2 protein] (PMID 12720544)
- S100A6 protein inhibits the reaction [Phenylephrine results in increased expression of S100B mRNA] (PMID 15652358)
- VEGFA protein inhibits the reaction [Phenylephrine results in decreased expression of SCO2 protein] (PMID 25107896)
- Phenylephrine promotes the reaction [Cortisone results in increased expression of SGK1 mRNA] (PMID 16533503)
- SGK1 protein promotes the reaction [Phenylephrine results in increased phosphorylation of TSC2 protein] (PMID 15795328)
- Phenylephrine results in decreased expression of and results in decreased activity of SIRT6 protein (PMID 27094368)
- 2-(2-amino-3-methoxyphenyl)-4H-1-benzopyran-4-one inhibits the reaction [Phenylephrine promotes the reaction [SLC12A2 protein results in increased uptake of Rubidium]] (PMID 14630635)
- 2-(2-amino-3-methoxyphenyl)-4H-1-benzopyran-4-one inhibits the reaction [Phenylephrine results in increased phosphorylation of SLC12A2 protein] (PMID 14630635)
- Phenylephrine promotes the reaction [SLC12A2 protein results in increased uptake of Rubidium] (PMID 14630635)
- [Quinidine analog results in decreased activity of SLC22A1 protein] which results in decreased import of Phenylephrine (PMID 21140131)
- [Corticosterone results in decreased activity of SLC22A3 protein] which results in decreased import of Phenylephrine (PMID 21140131)
- 2-(4-(2-carboxyethyl)phenethylamino)-5'-N-ethylcarboxamidoadenosine inhibits the reaction [Phenylephrine results in increased expression of SLC9A1 protein] (PMID 15452191)
- 3-methylsulfonyl-4-piperidinobenzoyl guanidine inhibits the reaction [[Phenylephrine results in increased activity of SLC9A1 protein] which results in increased transport of Calcium] (PMID 16236312)
- N(6)-(3-iodobenzyl)-5'-N-methylcarboxamidoadenosine inhibits the reaction [Phenylephrine results in increased expression of SLC9A1 protein] (PMID 15452191)
- N(6)-cyclopentyladenosine inhibits the reaction [Phenylephrine results in increased expression of SLC9A1 protein] (PMID 15452191)
- [Phenylephrine results in increased activity of SLC9A1 protein] which results in increased transport of Calcium (PMID 16236312)
- Phenylephrine results in increased phosphorylation of and results in increased localization of and results in increased activity of SMAD2 protein (PMID 19443575)
- Cyclosporine inhibits the reaction [Phenylephrine results in increased phosphorylation of and results in increased expression of STAT3 protein] (PMID 19299911)
- Phenylephrine results in increased phosphorylation of and affects the localization of STAT3 protein (PMID 27094369)
- Phenylephrine results in increased phosphorylation of and results in increased expression of STAT3 protein (PMID 19299911)
- Verapamil inhibits the reaction [Phenylephrine results in increased phosphorylation of and results in increased expression of STAT3 protein] (PMID 19299911)
- alfuzosin inhibits the reaction [Phenylephrine results in increased secretion of TAC1 protein] (PMID 17240043)
- TAC1 protein affects the susceptibility to Phenylephrine (PMID 11270094)
- TACR1 protein results in increased susceptibility to Phenylephrine (PMID 16982039)
- Ethanol inhibits the reaction [Phenylephrine results in decreased activity of TGM2 protein] (PMID 10801782)
- Triiodothyronine inhibits the reaction [Phenylephrine results in decreased expression of THRB mRNA] (PMID 11577024)
- Triiodothyronine inhibits the reaction [Phenylephrine results in decreased expression of THRB protein] (PMID 11577024)
- Pilocarpine inhibits the reaction [Phenylephrine results in increased expression of TNF protein] (PMID 17872965)
- TNF protein results in decreased susceptibility to Phenylephrine (PMID 13679239)
- 1-(2-(3-(4-methoxyphenyl)propoxy)-4-methoxyphenylethyl)-1H-imidazole inhibits the reaction [[Phenylephrine results in increased expression of TRPC3 protein] which results in increased transport of Calcium] (PMID 19244478)
- [Phenylephrine results in increased expression of TRPC3 protein] which results in increased transport of Calcium (PMID 19244478)
- TRPC3 protein promotes the reaction [Phenylephrine results in increased transport of Calcium] (PMID 15672411)
- TRPC6 protein promotes the reaction [Phenylephrine results in increased transport of Calcium] (PMID 15672411)
- 6-(bromomethylene)tetrahydro-3-(1-naphthaleneyl)-2H-pyran-2-one inhibits the reaction [icilin inhibits the reaction [Phenylephrine results in increased activity of TRPM8 protein]] (PMID 19363131)
- 6-(bromomethylene)tetrahydro-3-(1-naphthaleneyl)-2H-pyran-2-one inhibits the reaction [Menthol inhibits the reaction [Phenylephrine results in increased activity of TRPM8 protein]] (PMID 19363131)
- capsazepine inhibits the reaction [Phenylephrine results in increased activity of TRPM8 protein] (PMID 19363131)
- icilin inhibits the reaction [Phenylephrine results in increased activity of TRPM8 protein] (PMID 19363131)
- Menthol inhibits the reaction [Phenylephrine results in increased activity of TRPM8 protein] (PMID 19363131)
- N-(4-tert-butylphenyl)-4-(3-chloropyridin-2-yl)tetrahydropyrazine-1(2H)-carboxamide inhibits the reaction [Phenylephrine results in increased activity of TRPM8 protein] (PMID 19363131)
- Phenanthrolines inhibits the reaction [Phenylephrine results in increased activity of TRPM8 protein] (PMID 19363131)
- Phenylephrine binds to and results in increased activity of TRPM8 protein (PMID 19363131)
- U 0126 inhibits the reaction [Phenylephrine results in increased phosphorylation of TSC2 protein] (PMID 15757502)
- Dactinomycin inhibits the reaction [Phenylephrine results in increased activity of TYR protein] (PMID 15278367)
- Prazosin inhibits the reaction [Phenylephrine results in increased activity of TYR protein] (PMID 15278367)
- UCN protein affects the susceptibility to Phenylephrine (PMID 17885217)
- VEGFA protein inhibits the reaction [Phenylephrine results in decreased abundance of Copper] (PMID 25107896)

Effects on cell and tissue processes:
- [Phenylephrine co-treated with Isoproterenol] results in increased apoptotic process, in Pulmonary Alveoli, Epithelial Cells, Cells, Cultured (PMID 11504689)
- Phenylephrine inhibits the reaction [Doxorubicin results in increased apoptotic process], in Myocytes, Cardiac (PMID 35979984)
- 3-(3-(quinolin-2-ylamino)phenyl)acrylic Acid inhibits the reaction [Phenylephrine results in increased artery smooth muscle contraction], in Thoracic Arteries (PMID 21615130)
- 3-(3-(quinoxalin-3-ylamino)phenyl)prop-2-en-1-ol inhibits the reaction [Phenylephrine results in increased artery smooth muscle contraction], in Thoracic Arteries (PMID 21615130)
- Acetylcholine inhibits the reaction [Phenylephrine results in increased artery smooth muscle contraction], in Aorta, Thoracic (PMID 23921152)
- Atorvastatin affects the reaction [Phenylephrine results in increased artery smooth muscle contraction], in Aorta, Thoracic (PMID 25058445)
- Butyric Acid inhibits the reaction [sodium arsenite inhibits the reaction [Acetylcholine inhibits the reaction [Phenylephrine results in increased artery smooth muscle contraction]]], in Aorta, Thoracic (PMID 23921152)
- Dimercaprol inhibits the reaction [sodium arsenite inhibits the reaction [Acetylcholine inhibits the reaction [Phenylephrine results in increased artery smooth muscle contraction]]], in Aorta, Thoracic (PMID 23921152)
- Nitroprusside inhibits the reaction [Phenylephrine results in increased artery smooth muscle contraction], in Aorta, Thoracic (PMID 23921152)
- Phenylephrine results in increased artery smooth muscle contraction, in Thoracic Arteries (PMID 21615130)
- Phenylephrine results in increased artery smooth muscle contraction, in Aorta, Thoracic (PMID 23921152, 25058445)
- pimagedine inhibits the reaction [sodium arsenite inhibits the reaction [Acetylcholine inhibits the reaction [Phenylephrine results in increased artery smooth muscle contraction]]], in Aorta, Thoracic (PMID 23921152)
- sodium arsenite inhibits the reaction [Acetylcholine inhibits the reaction [Phenylephrine results in increased artery smooth muscle contraction]], in Aorta, Thoracic (PMID 23921152)
- Phenylephrine results in increased calcium-mediated signaling, in Pulmonary Artery, Muscle, Smooth, Vascular (PMID 15155272)
- Sildenafil Citrate inhibits the reaction [Phenylephrine results in increased calcium-mediated signaling], in Pulmonary Artery, Muscle, Smooth, Vascular (PMID 15155272)
- Acetylcholine inhibits the reaction [Phenylephrine results in increased cardiac muscle contraction], in Aorta (PMID 9880127)
- Phenylephrine results in increased cardiac muscle contraction, in Aorta (PMID 9880127)
- EP300 protein affects the reaction [Phenylephrine results in increased cardiac muscle hypertrophy], in Myocytes, Cardiac, Cells, Cultured (PMID 27094368)
- Phenylephrine results in increased cardiac muscle hypertrophy, in Myocytes, Cardiac, Cells, Cultured (PMID 27094368)
- 1,2-bis(2-aminophenoxy)ethane N,N,N',N'-tetraacetic acid acetoxymethyl ester inhibits the reaction [Phenylephrine results in increased caveola assembly], in Myocytes, Cardiac, Caveolae, Cells, Cultured (PMID 15725944)
- Phenylephrine results in increased caveola assembly, in Myocytes, Cardiac, Caveolae, Cells, Cultured (PMID 15725944)
- Phenylephrine results in increased cell growth involved in cardiac muscle cell development, in Myocytes, Cardiac, Cells, Cultured (PMID 28822817)
- periodate-oxidized adenosine inhibits the reaction [Phenylephrine affects cellular copper ion homeostasis], in Myocytes, Cardiac (PMID 23818984)
- Phenylephrine affects cellular copper ion homeostasis, in Myocytes, Cardiac (PMID 23818984)
- Phenylephrine results in increased chromatin remodeling, in Myocytes, Cardiac, Cells, Cultured (PMID 28822817)
- periodate-oxidized adenosine inhibits the reaction [Phenylephrine results in decreased cytochrome-c oxidase activity], in Myocytes, Cardiac, Cells, Cultured (PMID 23818984)
- Phenylephrine results in decreased cytochrome-c oxidase activity, in Myocytes, Cardiac, Cells, Cultured (PMID 23818984)
- Calcium deficiency inhibits the reaction [Phenylephrine results in increased gluconeogenesis], in Liver (PMID 3191164)
- Dihydroergotamine inhibits the reaction [Phenylephrine results in increased gluconeogenesis], in Liver (PMID 165683)
- Phentolamine inhibits the reaction [Phenylephrine results in increased gluconeogenesis], in Liver (PMID 165683)
- Phenylephrine results in increased gluconeogenesis, in Hepatocytes, Cells, Cultured (PMID 747652)
- Phenylephrine results in increased gluconeogenesis, in Liver (PMID 165683, 3191164)
- 1,2-Dihydroxybenzene-3,5-Disulfonic Acid Disodium Salt inhibits the reaction [Phenylephrine results in increased glutathione metabolic process], in Myocytes, Cardiac, Cells, Cultured (PMID 21140131)
- Acetylcysteine inhibits the reaction [Phenylephrine results in increased glutathione metabolic process], in Myocytes, Cardiac, Cells, Cultured (PMID 21140131)
- Phenylephrine results in increased glutathione metabolic process, in Myocytes, Cardiac, Cells, Cultured (PMID 21140131)
- [Phenylephrine results in increased glutathione metabolic process] which results in decreased abundance of Glutathione, in Myocytes, Cardiac, Cells, Cultured (PMID 21140131)
- 16,16-Dimethylprostaglandin E2 inhibits the reaction [Phenylephrine results in increased glycogen catabolic process], in Hepatocytes (PMID 2982682)
- Calcium affects the reaction [Phenylephrine results in increased glycogen catabolic process], in Liver (PMID 7713362)
- Dantrolene inhibits the reaction [Phenylephrine results in increased glycogen catabolic process], in Liver (PMID 3028492)
- Dihydroergotamine inhibits the reaction [Phenylephrine results in increased glycogen catabolic process], in Liver (PMID 165683)
- Dinoprostone inhibits the reaction [Phenylephrine results in increased glycogen catabolic process], in Hepatocytes (PMID 2158311)
- INS1 protein inhibits the reaction [Phenylephrine results in increased glycogen catabolic process], in Liver (PMID 3092832)
- Naproxen inhibits the reaction [Phenylephrine results in increased glycogen catabolic process], in Liver (PMID 7713362)
- Phentolamine inhibits the reaction [Phenylephrine results in increased glycogen catabolic process], in Liver (PMID 165683)
- Phenylephrine results in increased glycogen catabolic process, in Liver (PMID 165683, 3028492, 3092832)
- Phenylephrine results in increased glycogen catabolic process, in Hepatocytes (PMID 2158311, 2982682)
- Phenylephrine results in increased glycogen catabolic process, in Hepatocytes, Cells, Cultured (PMID 6253273)
- Tolbutamide inhibits the reaction [Phenylephrine results in increased glycogen catabolic process], in Liver (PMID 3092832)
- Tolbutamide promotes the reaction [INS1 protein inhibits the reaction [Phenylephrine results in increased glycogen catabolic process]], in Liver (PMID 3092832)
- Phenylephrine results in increased histone H3-K14 acetylation, in Myocytes, Cardiac, Cells, Cultured (PMID 23297412)
- Resveratrol inhibits the reaction [Phenylephrine results in increased histone H3-K14 acetylation], in Myocytes, Cardiac, Cells, Cultured (PMID 23297412)
- Phenylephrine results in increased histone H3-K9 acetylation, in Myocytes, Cardiac, Cells, Cultured (PMID 23297412)
- [Phenylephrine results in increased histone H3-K9 acetylation] which binds to NPPA protein, in Myocytes, Cardiac, Cells, Cultured (PMID 23297412)
- Resveratrol inhibits the reaction [Phenylephrine results in increased histone H3-K9 acetylation], in Myocytes, Cardiac, Cells, Cultured (PMID 23297412)
- Resveratrol inhibits the reaction [[Phenylephrine results in increased histone H3-K9 acetylation] which binds to NPPA protein], in Myocytes, Cardiac, Cells, Cultured (PMID 23297412)
- periodate-oxidized adenosine inhibits the reaction [Phenylephrine results in increased homocysteine biosynthetic process], in Myocytes, Cardiac (PMID 23818984)
- Phenylephrine results in increased homocysteine biosynthetic process, in Myocytes, Cardiac (PMID 23818984)
- Phenylephrine inhibits the reaction [Isoproterenol results in increased lipid catabolic process], in Adipocytes (PMID 6321260)
- Phenylephrine promotes the reaction [Bucladesine results in increased lipid catabolic process], in Adipocytes (PMID 6321260)
- Phenylephrine results in increased lipid catabolic process, in Adipocytes (PMID 6321260)
- Phenylephrine results in increased lipid catabolic process, in Myocytes, Cardiac, Cells, Cultured (PMID 25449040)
- Propranolol inhibits the reaction [Phenylephrine promotes the reaction [Bucladesine results in increased lipid catabolic process]], in Adipocytes (PMID 6321260)
- Propranolol inhibits the reaction [Phenylephrine results in increased lipid catabolic process], in Adipocytes (PMID 6321260)
- Phenylephrine results in increased membrane depolarization, in Aorta, Endothelium (PMID 29355732)
- Phenylephrine results in increased monoatomic ion transport, in Hepatocytes, Cells, Cultured (PMID 6847637)
- Chlorpyrifos inhibits the reaction [[Phenylephrine results in increased regulation of systemic arterial blood pressure by baroreceptor feedback] which results in increased negative regulation of heart rate], in Cardiovascular System (PMID 29471072)
- [Phenylephrine results in increased regulation of systemic arterial blood pressure by baroreceptor feedback] which results in increased negative regulation of heart rate, in Cardiovascular System (PMID 29471072)
- 1H-(1,2,4)oxadiazolo(4,3-a)quinoxalin-1-one inhibits the reaction [Hemin inhibits the reaction [[Nicotine co-treated with Estradiol] promotes the reaction [Phenylephrine results in increased negative regulation of heart rate involved in baroreceptor response to increased systemic arterial blood pressure]]], in Cardiovascular System (PMID 26597895)
- 2-(2-amino-3-methoxyphenyl)-4H-1-benzopyran-4-one inhibits the reaction [Hemin inhibits the reaction [[Nicotine co-treated with Estradiol] promotes the reaction [Phenylephrine results in increased negative regulation of heart rate involved in baroreceptor response to increased systemic arterial blood pressure]]], in Cardiovascular System (PMID 26597895)
- Estradiol inhibits the reaction [Phenylephrine results in increased negative regulation of heart rate involved in baroreceptor response to increased systemic arterial blood pressure], in Cardiovascular System (PMID 26597895)
- Fulvestrant inhibits the reaction [Estradiol inhibits the reaction [Phenylephrine results in increased negative regulation of heart rate involved in baroreceptor response to increased systemic arterial blood pressure]], in Cardiovascular System (PMID 26597895)
- Fulvestrant inhibits the reaction [Hemin inhibits the reaction [[Nicotine co-treated with Estradiol] promotes the reaction [Phenylephrine results in increased negative regulation of heart rate involved in baroreceptor response to increased systemic arterial blood pressure]]], in Cardiovascular System (PMID 26597895)
- Hemin inhibits the reaction [[Nicotine co-treated with Estradiol] promotes the reaction [Phenylephrine results in increased negative regulation of heart rate involved in baroreceptor response to increased systemic arterial blood pressure]], in Cardiovascular System (PMID 26597895)
- [Nicotine co-treated with Estradiol] promotes the reaction [Phenylephrine results in increased negative regulation of heart rate involved in baroreceptor response to increased systemic arterial blood pressure], in Cardiovascular System (PMID 26597895)
- Nicotine inhibits the reaction [Estradiol inhibits the reaction [Phenylephrine results in increased negative regulation of heart rate involved in baroreceptor response to increased systemic arterial blood pressure]], in Cardiovascular System (PMID 26597895)
- Phenylephrine results in increased negative regulation of heart rate involved in baroreceptor response to increased systemic arterial blood pressure, in Cardiovascular System (PMID 26597895)
- Wortmannin inhibits the reaction [Hemin inhibits the reaction [[Nicotine co-treated with Estradiol] promotes the reaction [Phenylephrine results in increased negative regulation of heart rate involved in baroreceptor response to increased systemic arterial blood pressure]]], in Cardiovascular System (PMID 26597895)
- [endotoxin, Escherichia coli results in increased negative regulation of response to drug] which results in decreased susceptibility to Phenylephrine, in Aorta (PMID 12006805)
- N-(oxo-5,6-dihydrophenanthridin-2-yl)-N,N-dimethylacetamide hydrochloride inhibits the reaction [[endotoxin, Escherichia coli results in increased negative regulation of response to drug] which results in decreased susceptibility to Phenylephrine], in Aorta (PMID 12006805)
- [Losartan co-treated with PD 123319] inhibits the reaction [[Phenylephrine co-treated with lead acetate] affects nitric oxide metabolic process], in Aorta (PMID 32791093)
- Losartan inhibits the reaction [[Phenylephrine co-treated with lead acetate] affects nitric oxide metabolic process], in Aorta (PMID 32791093)
- NG-Nitroarginine Methyl Ester inhibits the reaction [[Phenylephrine co-treated with lead acetate] affects nitric oxide metabolic process], in Aorta (PMID 32791093)
- PD 123319 inhibits the reaction [[Phenylephrine co-treated with lead acetate] affects nitric oxide metabolic process], in Aorta (PMID 32791093)
- [Phenylephrine co-treated with lead acetate] affects nitric oxide metabolic process, in Aorta (PMID 32791093)
- Wortmannin inhibits the reaction [[Phenylephrine co-treated with lead acetate] affects nitric oxide metabolic process], in Aorta (PMID 32791093)
- Acetylcholine inhibits the reaction [Phenylephrine results in increased positive regulation of artery smooth muscle contraction], in Aorta, Thoracic (PMID 32119997)
- [aristolochic acid I co-treated with aristolochic acid II] inhibits the reaction [Acetylcholine inhibits the reaction [Phenylephrine results in increased positive regulation of artery smooth muscle contraction]], in Aorta, Thoracic (PMID 32119997)
- [aristolochic acid I co-treated with aristolochic acid II] inhibits the reaction [Nitroprusside inhibits the reaction [Phenylephrine results in increased positive regulation of artery smooth muscle contraction]], in Aorta, Thoracic (PMID 32119997)
- Nimodipine inhibits the reaction [Phenylephrine results in increased positive regulation of artery smooth muscle contraction], in Aorta (PMID 33872679)
